A KEGG ortholog group

Pathways:
NF-kappa B signaling pathway (map04064)
Osteoclast differentiation (map04380)
B cell receptor signaling pathway (map04662)
Epstein-Barr virus infection (map05169)
Primary immunodeficiency (map05340)

Diseases:
Agammaglobulinemias (H00085)

This ortholog is B-cell linker protein.
KEGG ortholog K07371
Symbol: BLNK

Genes in model organisms:
Homo sapiens (human): BLNK
Mus musculus (house mouse): Blnk
Rattus norvegicus (rat): Blnk
Danio rerio (zebrafish): blnk

Cross-references:
GO: 0005070

References:
Fu C et al. BLNK: a central linker protein in B cell activation. Immunity 9:93-103 (1998) PMID:9697839
